MNXR202122: reaction in the MetaNetX namespace

Reaction: N-terminal L-aspartyl-[protein] + N-acetyl-L-methionine = N-terminal N(alpha)-acetyl-L-methionyl-L-aspartyl-[protein] + H2O
Not balanced or not checked.
Compounds:
- N-terminal L-aspartyl-[protein] (MNXM1090497; rheaG:12669)
- N-acetyl-L-methionine (MNXM731431; chebi:71670), C7H12NO3S, charge -1, SMILES CSCC[C@H](NC(C)=O)C(=O)[O-]
- N-terminal N(alpha)-acetyl-L-methionyl-L-aspartyl-[protein] (MNXM1090511; rheaG:12693)
- H2O (WATER; mnx:WATER), H2O, charge 0, SMILES [H]O[H]

The same reaction in each source database:
- Rhea 74571: N-terminal N(alpha)-acetyl-L-methionyl-L-aspartyl-[protein] + H2O = N-terminal L-aspartyl-[protein] + N-acetyl-L-methionine
